Pathway figure: Melanogenesis
Paper: Multilevel omic data integration in cancer cell lines: advanced annotation and emergent properties. Yuanhua Liu, et al. BMC Syst Biol. 2013;7:14-14. PMC3610285, F2
Possible Homo sapiens genes, matched automatically to the figure's text: CTNNB1, GSK3B, EP300, PRKCB, EDN1, MITF, MAPK1, EDNRB, DCT, TYRP1

Caption: Melanogenesis. Network of interaction among the molecules related to Melanogenes using STRING (http://string.embl.de/) obtained from different methods, including joint and separate analysis based on FA+LDA (combination of factor analysis and linear discriminant analysis) and HC+SAM (combination of hierarchical clustering and SAM). (a) Joint approach (FA+LDA) and (b)Separate approach (FA+LDA) are from the joint and separate analyses based on FA+LDA methods, respectively. The loss of connectivity due to the lack of molecules CTNNB1 and GSK3B in the separate analysis corresponds to a loss of information related to the Wnt signaling pathway which is of utmost relevance in melanocyte differentiation and melanoma onset. (c) Joint approach (HC+SAM) and (d) Separate approach (HC+SAM) illustrate the results from the joint and separate analyses based on HC+SAM methods, respectively. Similarly to the FA+LDA methods, joint analysis shows better performance than the separate analysis since the latter is not able to identify the key factor TYR for melanogenesis. Overall, regarding melanogenesis, FA+LDA methods outperforms HC+SAM, and the joint analysis is more informative than the separate analysis. Joint analysis based on FA+LDA only is able to uncover the emergent melanogenesis process in melanoma.
